DEOXY-RIBOSE-5P (cpd26846) in ModelSEED biochemistry

formula C5H9O7P, charge -2, mass 214.0; SMILES O=P([O-])([O-])OC[C@H]1OC(O)C[C@@H]1O; InChIKey KKZFLSZAWCYPOC-PYHARJCCSA-L

MetaCyc DEOXY-RIBOSE-5P

Formed in:
- deoxyribose-1-phosphate <=> DEOXY-RIBOSE-5P (rxn19378, EC 5.4.2.7)
- DEOXY-RIBOSE-1P => DEOXY-RIBOSE-5P (rxn30648, EC 5.4.2.7)
- ATP + Thyminose <=> ADP + H+ + DEOXY-RIBOSE-5P (rxn46094, EC 2.7.1.15)
- H2O + a DNA-3'-deoxyribose-5-phosphate <=> H+ + 3-Hydroxy-Terminated-DNAs + DEOXY-RIBOSE-5P (rxn60555)
Consumed in:
- DEOXY-RIBOSE-5P <=> Acetaldehyde + Glyceraldehyde3-phosphate (rxn19461, EC 4.1.2.4)
- H2O + DEOXY-RIBOSE-5P <=> Phosphate + Thyminose (rxn46507)